Citrate lyase activation (PW002075)

Organism: Escherichia coli K-12 MG1655
Source: ECMDB

Proteins:
2-(5''-triphosphoribosyl)-3'-dephosphocoenzyme-A synthase (citG, b0613, P77231); Apo-citrate lyase phosphoribosyl-dephospho-CoA transferase (citX, b0614, P0A6G5); [Citrate [pro-3S]-lyase] ligase (citC, b0618, P77390)

Metabolites:
2'-(5-Triphosphoribosyl)-3'-dephospho-CoA; 4'-phosphopantetheine; Acetic acid; Adenine; Adenosine monophosphate; Adenosine triphosphate; Dephospho-CoA; Hydrogen ion; Water

Reactions of these enzymes among the pathway's metabolites:
1. Adenosine triphosphate + Hydrogen Ion + Dephospho-CoA => Adenine + 2'-(5-Triphosphoribosyl)-3'-dephospho-CoA; enzyme: 2-(5''-triphosphoribosyl)-3'-dephosphocoenzyme-A synthase (citG)